CueR regulon
Burkholderia vietnamiensis G4, RegPrecise 3

Biological process: Copper resistance
Effector: Copper ion, (Cu+)
Regulator family: MerR
Regulator locus tag: Bcep1808_2302, Bcep1808_7183, Bcep1808_7261, Bcep1808_3973
Regulog: CueR - Burkholderia
Regulator type: Transcription factor
Regulation mode: activator (repressor)
Size: 5 genes in 4 operons
Method: comparative genomics reconstruction; positions are relative to the first gene's start codon

Regulated operons:
- cueR2-copA2. Site: ACCTTCCCATAGTGGGAAGGT at -26 (score 6.3). Genes: cueR2 (Bcep1808_3973): Copper-responsive transcriptional regulator, MerR family; copA2 (Bcep1808_3972): Copper-translocating P-type ATPase (EC 3.6.3.4).
- cueR2. Site: ACCTTCCCAACGTGGGAAGGT at -69 (score 5.7). Genes: cueR2 (Bcep1808_7183): Copper-responsive transcriptional regulator, MerR family.
- copZ. Site: ACCTTCCCATCGTTGGAACGT at -32 (score 5.6). Genes: copZ (Bcep1808_7262): Copper chaperone.
- copZ. Site: ACCTTCCCACCATGGCAAGCT at -64 (score 5.9). Genes: copZ (Bcep1808_3075): Copper chaperone.
